Reaction: (E)-4-hydroxy-3-methylbut 2-en-1-yl diphosphate (MNXM1370499) + NADPH (MNXM738702) = NADP(+) (MNXM5) + isopentenyl diphosphate (MNXM83) + H2O (WATER)
Not balanced or not checked.
Compounds:
- (E)-4-hydroxy-3-methylbut 2-en-1-yl diphosphate (MNXM1370499; seedM:cpd29213)
- NADPH (MNXM738702; chebi:57783), C21H26N7O17P3, charge -4, SMILES NC(=O)C1=CN([C@@H]2O[C@H](COP(=O)([O-])OP(=O)([O-])OC[C@H]3O[C@@H](N4C=NC5=C4N=CN=C5N)[C@H](OP(=O)([O-])[O-])[C@@H]3O)[C@@H](O)[C@H]2O)C=CC1
- NADP(+) (MNXM5; chebi:58349), C21H25N7O17P3, charge -3, SMILES NC(=O)C1=CC=C[N+]([C@@H]2O[C@H](COP(=O)([O-])OP(=O)([O-])OC[C@H]3O[C@@H](N4C=NC5=C4N=CN=C5N)[C@H](OP(=O)([O-])[O-])[C@@H]3O)[C@@H](O)[C@H]2O)=C1
- isopentenyl diphosphate (MNXM83; chebi:128769), C5H9O7P2, charge -3, SMILES C=C(C)CCOP(=O)([O-])OP(=O)([O-])[O-]
- H2O (WATER; mnx:WATER), H2O, charge 0, SMILES [H]O[H]

The same reaction in each source database:
- ModelSEED: H2O + NADP + H+ + Isopentenyldiphosphate = NADPH + (E)-4-hydroxy-3-methylbut 2-en-1-yl diphosphate

Names: 4-hydroxy-3-methylbut-2-enyl diphosphate reductase; 1.17.1.2-RXN.c.sorghumexp.NADP_NADPH; 1.17.1.2-RXN.d.chlamyexp.NADP_NADPH
EC numbers: 1.17.1.2 (Transferred entry: 1.17.7.4)
Source identifiers: ModelSEED rxn38843, ModelSEED rxn38850
MetaNetX MNXR195470
